MNXR109999: 4-galactosyl-N-acetylglucosaminide 3-alpha-L-fucosyltransferase

Reaction: GDP (MNXM1103287) + beta-D-Gal-(1->4)-[alpha-L-Fuc-(1->3)]-beta-D-GlcNAc-(1->3)-beta-D-Gal-(1->4)-beta-D-GlcNAc-(1->3)-beta-D-Gal-(1->4)-beta-D-Glc-(1<->1')-Cer (MNXM7896) = nLc6Cer (MNXM4137) + GDP-L-fucose (MNXM731357)
Not balanced or not checked.
Compounds:
- GDP (MNXM1103287; keggG:G10620)
- beta-D-Gal-(1->4)-[alpha-L-Fuc-(1->3)]-beta-D-GlcNAc-(1->3)-beta-D-Gal-(1->4)-beta-D-GlcNAc-(1->3)-beta-D-Gal-(1->4)-beta-D-Glc-(1<->1')-Cer (MNXM7896; chebi:90360), C50H83N3O37*2, charge 0, SMILES [*]C(=O)N[C@@H](CO[C@@H]1O[C@H](CO)[C@@H](O[C@@H]2O[C@H](CO)[C@H](O)[C@H](O[C@@H]3O[C@H](CO)[C@@H](O[C@@H]4O[C@H](CO)[C@H](O)[C@H](O[C@@H]5O[C@H](CO)[C@@H](O[C@@H]6O[C@H](CO)[C@H](O)[C@H](O)[C@H]6O)[C@H](O[C@@H]6O[C@@H](C)[C@@H](O)[C@@H](O)[C@@H]6O)[C@H]5NC(C)=O)[C@H]4O)[C@H](O)[C@H]3NC(C)=O)[C@H]2O)[C@H](O)[C@H]1O)[C@@H]([*])O
- nLc6Cer (MNXM4137; hmdb:HMDB0062507), C60H105N3O33, charge 0, SMILES CCCCCCCCCCCCCC=C[C@@H](O)[C@H](CO[C@@H]1O[C@H](CO)[C@@H](O[C@@H]2O[C@H](CO)[C@H](O)[C@H](O[C@@H]3O[C@H](CO)[C@@H](O[C@@H]4O[C@H](CO)[C@H](O)[C@H](O[C@@H]5O[C@H](CO)[C@@H](O[C@@H]6O[C@H](CO)[C@H](O)[C@H](O)[C@H]6O)[C@H](O)[C@H]5N=C(C)O)[C@H]4O)[C@H](O)[C@H]3N=C(C)O)[C@H]2O)[C@H](O)[C@H]1O)N=C(C)O
- GDP-L-fucose (MNXM731357; keggG:G10615)
EC numbers: 2.4.1.-; 2.4.1.152 (4-galactosyl-N-acetylglucosaminide 3-alpha-L-fucosyltransferase); 2.4.1.65 (3-galactosyl-N-acetylglucosaminide 4-alpha-L-fucosyltransferase)

The same reaction in each source database:
- KEGG R06038: GDP-L-fucose + nLc6Cer <=> GDP + V3Fuc-nLc6Cer
